Acin1 (MGI:MGI:1891824)
GO-CAM causal activity model. Organism: Mus musculus.

Annotated activities:
- Acin1 acts causally upstream of or within apoptotic process [PMID 10490026]
Other statements:
- Acin1 (located in nucleolus) [PMID 10716735]
- Acin1 (located in nucleus) [PMID 10490026]